MNXR117642: all-trans-retinol dehydrogenase (NAD+)

Reaction: NADH (MNXM10) + an all-trans retinal-[cellular-retinol-binding-protein] (MNXM11206) = an all-trans retinol-[cellular-retinol-binding-protein] (MNXM7208) + NAD(+) (MNXM8)
Not balanced or not checked.
Compounds:
- NADH (MNXM10; chebi:57945), C21H27N7O14P2, charge -2, SMILES NC(=O)C1=CN([C@@H]2O[C@H](COP(=O)([O-])OP(=O)([O-])OC[C@H]3O[C@@H](N4C=NC5=C4N=CN=C5N)[C@H](O)[C@@H]3O)[C@@H](O)[C@H]2O)C=CC1
- an all-trans retinal-[cellular-retinol-binding-protein] (MNXM11206; metacycM:CRPB-all-trans-Retinal), C20H28O*, charge 0, SMILES [*]~O=C/C=C(C)/C=C/C=C(C)/C=C/C1=C(C)CCCC1(C)C
- an all-trans retinol-[cellular-retinol-binding-protein] (MNXM7208; metacycM:CRPB-all-trans-Retinol), C20H30O*, charge 0, SMILES [*]~OC/C=C(C)/C=C/C=C(C)/C=C/C1=C(C)CCCC1(C)C
- NAD(+) (MNXM8; chebi:57540), C21H26N7O14P2, charge -1, SMILES NC(=O)C1=CC=C[N+]([C@@H]2O[C@H](COP(=O)([O-])OP(=O)([O-])OC[C@H]3O[C@@H](N4C=NC5=C4N=CN=C5N)[C@H](O)[C@@H]3O)[C@@H](O)[C@H]2O)=C1
EC numbers: 1.1.1.105 (all-trans-retinol dehydrogenase (NAD(+)))

The same reaction in each source database:
- MetaCyc RXN-12581: an all-trans retinol-[cellular-retinol-binding-protein] + NAD+ => an all-trans retinal-[cellular-retinol-binding-protein] + NADH + H+
- ModelSEED rxn23017 (all-trans-retinol dehydrogenase (NAD+); MDR; RDH16 (gene name); RXN-12581.c; SDR16C5 (gene name); all-trans retinol:NAD+ oxidoreductase; epidermal retinol dehydrogenase 2; microsomal retinol dehydrogenase; retinal reductase; retinene reductase; retinol (vitamin A1) dehydrogenase; retinol dehydrogenase (misleading)): NAD + CRPB-all-trans-Retinol = NADH + H+ + CRPB-all-trans-Retinal
- ModelSEED rxn23018 (all-trans-retinol dehydrogenase (NAD+); MDR; RDH16 (gene name); RXN-12581.r; SDR16C5 (gene name); all-trans retinol:NAD+ oxidoreductase; epidermal retinol dehydrogenase 2; microsomal retinol dehydrogenase; retinal reductase; retinene reductase; retinol (vitamin A1) dehydrogenase; retinol dehydrogenase (misleading)): NAD + CRPB-all-trans-Retinol = NADH + H+ + CRPB-all-trans-Retinal
